MNXR111019: NADH:quinone oxidoreductase

Reaction: NADH (MNXM10) + Quinone (MNXM1776) = a quinol (MNXM4100) + NAD(+) (MNXM8)
Not balanced or not checked.
EC numbers: 1.6.5.2 (NAD(P)H dehydrogenase (quinone)); 1.6.5.9 (NADH:ubiquinone reductase (non-electrogenic))

The same reaction in each source database:
- KEGG R07358 (NADH:quinone oxidoreductase): NADH + H+ + Quinone <=> NAD+ + Hydroquinone
